Text mining of the figure suggests these Homo sapiens genes: TNF, KEAP1, MAF, NQO1, CAT

Caption: Mechanism of action of GTPs in D-galactose-induced aging in mice liver. GTPs, green tea polyphenols; ROS, reactive oxygen species; MDA, malondialdehyde; NO, nitric oxide; 8-OhdG, 8-hydroxydeoxyguanosine; AGEs, advanced glycation end products; Keap1, Kelch-like ECH-associated protein 1; Nrf2, NF-E2-related factor 2; NF-kB, nuclear factor kappa B; ARE, antioxidant response element; HO-1, hemeoxygenase; NQO1, NAD(P)H:quinone oxidoreductase 1; GST, glutathione S-transferase; SOD, superoxide dismutase; CAT, catalase; GSH, reduced glutathione; T-AOC, total antioxidant capacity; TNF, tumor necrosis factor; TGF, transforming growth factor; IL, interleukin.
Paper: Green Tea Polyphenols Upregulate the Nrf2 Signaling Pathway and Suppress Oxidative Stress and Inflammation Markers in D-Galactose-Induced Liver Aging in Mice. Dongxu Wang, et al. Front Nutr. 2022;9:836112. PMC8904921, F5
Pathway figure: Green Tea Polyphenols Upregulate the Nrf2 Signaling Pathway and Suppress Oxidative Stress and Inflammation Markers in D-Galactose-Induced Liver Aging in Mice
